Ppp4r3b (MGI:MGI:2144474)
GO-CAM causal activity model. Organism: Mus musculus.

Annotated activities:
- Ppp4r3b acts causally upstream of or within positive regulation of gluconeogenesis [direct assay: PMID 20876121]
- Ppp4r3b acts causally upstream of or within protein dephosphorylation (occurs in hepatocyte) [mutant phenotype: PMID 20876121]
- Ppp4r3b has protein binding; input Ppp4c; occurs in liver [physical interaction: PMID 20876121]
- Ppp4r3b has protein binding; input Ppp4r2; occurs in liver [physical interaction: PMID 20876121]
Other statements:
- Ppp4r3b (located in cytoplasm) [direct assay: PMID 20876121]
- Ppp4r3b (located in nucleus) [direct assay: PMID 20876121]
- Ppp4r3b (part of protein phosphatase 4 complex (part of liver)) [direct assay: PMID 20876121]